Antitubercular Agents
Mus musculus, Comparative Toxicogenomics Database, MeSH D000995

Effects on cell and tissue processes:
- Antitubercular Agents results in increased negative regulation of cell population proliferation, in RAW 264.7 Cells (PMID 35489549)
